JuiM, Acetyltransferase (MITE MITE0000123; uniprot A0A7G8Z071, genpept QNL10606.1)

Organism: Streptomyces sampsonii
Cluster: julichrome Q6.6 (MIBiG BGC0002514)
Entry pending

Reaction 1: acetylation. Acetylates the nascent julichrome monomer
  C[C@H](O)CC(=O)c1c(C[C@@H](C)O)cc2cccc(O)c2c1O => CC(=O)O[C@H](C)Cc1cc2cccc(O)c2c(O)c1C(=O)C[C@H](C)O [intermediate]
  reaction SMARTS: [#6:3]-[#6@H:2](-[#8:1])-[#6:4]-[#6:5](=[O:6])-[c:7]1[c:8](-[#6:19]-[#6@@H:20](-[#6:21])-[#8:22])[c:9][c:10]2[c:11][c:12][c:13][c:14](-[#8:15])[c:16]2[c:17]1-[#8:18]>>[#6:3]-[#6@H:2](-[#8:1])-[#6:4]-[#6:5](=[O:6])-[c:7]1[c:8](-[#6:19]-[#6@@H:20](-[#6:21])-[#8:22]-[#6](-[#6])=[O])[c:9][c:10]2[c:11][c:12][c:13][c:14](-[#8:15])[c:16]2[c:17]1-[#8:18]
  EC 2.3
  evidence: Knock-out studies; doi:10.1021/acs.orglett.0c02469

References: doi:10.1021/acs.orglett.0c02469